Gene cluster studied by experiment.
Organism: Bacteroides thetaiotaomicron VPI-5482
Genome: NC_004663.1, 4017692-4028556
Loci: BT_RS15970-BT_RS15995 (BT3154-BT3159)
Evidence: clone and expression, crystallization, recombinant protein expression, thin layer chromatography
PMID: 34149636

Genes in order:

BT_RS15975, 492-2918 (+): CAZyme, GH95
BT_RS15980, 3136-6297 (+): transporter, TC 1.B.14.6.1
BT_RS15985, 6309-8324 (+): RagB/SusD family nutrient uptake outer membrane protein
BT_RS15990, 8344-9552 (+): DUF5000 domain-containing lipoprotein
BT_RS15995, 9573-10865 (+): DUF4998 domain-containing protein

Name of this entry: galactooligosaccharide degradation locus of Bacteroides thetaiotaomicron VPI-5482 (PUL0688).